USP24 (Homo sapiens): relations recorded in PhosphoSitePlus

USP24 has its phosphorylation controlled by CDK1 [PMID 15144186, 15302935, 16964243, 18088087, 18187866, 18220336 and 53 more].